Organism: Buchnera aphidicola subsp. Cinara cedri (strain Cc)

Sub-pathway: pyridoxine 5'-phosphate from D-erythrose 4-phosphate
Step 3 of 5: Phosphoserine aminotransferase, gene serC (BCc_192), UniProt Q057N5, EC 2.6.1.52
  O-phospho-L-serine + 2-oxoglutarate = 3-phosphooxypyruvate + L-glutamate [RHEA:14329]
  4-(phosphooxy)-L-threonine + 2-oxoglutarate = (R)-3-hydroxy-2-oxo-4-phosphooxybutanoate + L-glutamate [RHEA:16573]
  Cofactors: pyridoxal 5'-phosphate
  Location: Cytoplasm
  Function: Catalyzes the reversible conversion of 3-phosphohydroxypyruvate to phosphoserine and of 3-hydroxy-2-oxo-4-phosphonooxybutanoate to phosphohydroxythreonine.
  Evidence for the pathway: by sequence model

Pathway: pyridoxine 5'-phosphate biosynthesis (cofactor biosynthesis) in Buchnera aphidicola subsp. Cinara cedri (strain Cc).
